Relations of Homo sapiens ANKHD1 in Comparative Toxicogenomics Database, through Pathway Commons
This database curates links between chemicals and genes. Its gene-to-gene pairs are inferred by rule, often only because both genes are linked to the same chemical, so the cited papers may not show a direct effect.

ANKHD1 has its expression controlled by NOG [PMID 27188386].
ANKHD1 has its state changed by ABCC1 [PMID 12018890, 23052202, 26598702]; AQP9 [PMID 15336539, 16968895, 19100828, 23563754, 25953102, 26598702]; CSF3 [PMID 22940758, 26598702]; OGA; SLC2A1 [PMID 17064664, 26598702].
ANKHD1 is affected by (-)-demecolcine [PMID 23649840]; Aflatoxin B2 alpha [PMID 30157460]; Arsenic Trioxide [PMID 26598702]; Cuprizon [PMID 34122009]; FR900359 [PMID 37730182]; Mercury [PMID 16823088]; N(alpha)-methyl-L-tryptophan [PMID 31054353]; Vincristine [PMID 23649840]; acrolein [PMID 32699268, 32845096]; aflatoxin B1 [PMID 30157460]; alpha-pinene [PMID 32699268]; benzo[a]pyrene diol epoxide I [PMID 26238291]; benzo[e]pyrene [PMID 30157460]; bisphenol F [PMID 31601247]; cadmium atom [PMID 35301059]; caffeine [PMID 35688186]; cobalt dichloride [PMID 19376846]; copper(II) sulfate [PMID 19549813]; cyclosporin A [PMID 20106945]; dorsomorphin [PMID 27188386]; enzyme inhibitor [PMID 23301498]; fulvestrant [PMID 31601247]; haloperidol [PMID 34122009]; hydralazine [PMID 17183730]; isotretinoin [PMID 20436886].
ANKHD1 is affected by ivermectin [PMID 32959892]; lead(0) [PMID 19921347]; methapyrilene [PMID 30157460]; methylmercury chloride [PMID 28001369]; ozone [PMID 32699268, 32845096]; perfluorooctanoic acid [PMID 37738295]; phenylmercury acetate [PMID 26272509, 27188386]; quercetin [PMID 21632981]; ribonucleotide; sodium arsenite [PMID 30528433]; sulforaphane [PMID 31838189]; valproic acid [PMID 17183730, 19101580]; volatile organic compound [PMID 32699268].